# Ccl22
Organism: Mus musculus
Protein name: C-C motif chemokine 22

Receptors in cell-cell communication lists:
- Ccr4 (C-C chemokine receptor type 4): listed by Baccin 2020, CellChatDB v2, CellTalkDB, ConnectomeDB2025, LIANA mouse consensus, NicheNet v1, OmniPath ligrecextra, Skelly 2018; CCL signalling; secreted signaling; KEGG: mmu04060; inferred from the human pair; stimulation; Chemokine; secreted ligand; curators' verdict: not expressed; PMID 10508268, 10699158, 24218476, 9430724, 9743322, 9933589, 29637711, 22633458
- Ackr2 (Atypical chemokine receptor 2): listed by Baccin 2020, CellChatDB v2, CellTalkDB, ConnectomeDB2025, LIANA mouse consensus, NicheNet v1, OmniPath ligrecextra; CCL signalling; secreted signaling; inferred from the human pair; predicted; Chemokine; secreted ligand; curators' verdict: scavenger; PMID 26740381, 15067078, 10699158, 25297873, 22633458, 29637711
- Dpp4 (Dipeptidyl peptidase 4): listed by CellTalkDB, Ding 2016, LIANA mouse consensus, Yuzwa 2016; PMID 24218476
- Cnot6 (CCR4-NOT transcription complex subunit 6): listed by Cain 2020, Yuzwa 2016
- Ackr1 (Atypical chemokine receptor 1): listed by Baccin 2020; Chemokine; secreted ligand; curators' verdict: scavenger; PMID 24013383
- Ackr4 (Atypical chemokine receptor 4): listed by ConnectomeDB2025; inferred from the human pair; PMID 32480426
- Ccr7 (C-C chemokine receptor type 7): listed by NicheNet v1; predicted
- Vcam1 (Vascular cell adhesion protein 1): listed by NicheNet v1; predicted